One subsystem of Recon 2, a genome-scale metabolic model of Homo sapiens, version 2.04: 15 reactions and 20 genes.

1. L-alanine transaminase, EC 2.6.1.2
   2-Oxoglutarate + L-alanine <=> pyruvate + L-glutamate(1-)  (cytosol)
   Genes: (GPT) or (GPT2)
   Evidence: PMID 11863375

2. glutamine synthetase, EC 6.3.1.2
   Ammonium + ATP + L-glutamate(1-) => ADP + H+ + phosphate + L-glutamine  (cytosol)
   Genes: (GLUL) or (LGSN)

3. Glutamate Decarboxylase, EC 4.1.1.15
   H+ + L-glutamate(1-) => CO2 + 4-Aminobutanoate  (cytosol)
   Genes: (GAD1) or (GAD2) or (GAD1)
   Evidence: PMID 1924293, 8088791
   Note: JLR- added h to balance

4. carbamoyl-phosphate synthase (ammonia) (mitochondria, EC 6.3.4.16
   2 ATP + Bicarbonate + Ammonium => 2 H+ + 2 ADP + phosphate + Carbamoyl phosphate  (mitochondrion)
   Genes: (CPS1) or (CPS1)
   Evidence: PMID 10347186, 12853138

5. glutaminase (mitochondrial), EC 3.5.1.2
   H2O + L-glutamine => L-glutamate(1-) + Ammonium  (mitochondrion)
   Genes: (GLS) or (GLS2) or (GLS2)
   Evidence: PMID 10719215, 12579526

6. 4-aminobutyrate transaminase, reversible (mitochondrial), EC 2.6.19.4
   2-Oxoglutarate + 4-Aminobutanoate <=> L-glutamate(1-) + Succinic semialdehyde  (mitochondrion)
   Genes: (ABAT) or (ABAT)
   Evidence: PMID 10407778, 7721088

7. glutamate dehydrogenase (NAD) (mitochondrial), EC 1.4.1.3
   H2O + NAD+ + L-glutamate(1-) <=> H+ + 2-Oxoglutarate + NADH + Ammonium  (mitochondrion)
   Genes: (GLUD2) or (GLUD1)
   Evidence: PMID 12324473, 3368458

8. glutamate dehydrogenase (NADP), mitochondrial, EC 1.4.1.4
   H2O + NADP+ + L-glutamate(1-) <=> H+ + NADPH + 2-Oxoglutarate + Ammonium  (mitochondrion)
   Genes: (GLUD2) or (GLUD1)
   Evidence: PMID 12324473, 3368458

9. Succinate-semialdehyde:NAD+ oxidoreductase Glutamate metabolism / Tyrosine metabolism / Butanoate metabolism EC:1.2.1.24 EC:1.2.1.16
   H2O + NAD+ + Succinic semialdehyde <=> 2 H+ + NADH + Succinate  (mitochondrion)
   Genes: ALDH5A1
   Evidence: PMID 3190233, 656447, 7616245, 7814412

10. Succinate-semialdehyde:NADP+ oxidoreductase Glutamate metabolism / Tyrosine metabolism / Butanoate metabolism EC:1.2.1.16
   H2O + NADP+ + Succinic semialdehyde => 2 H+ + NADPH + Succinate  (mitochondrion)
   Evidence: PMID 4066712, 7814412

11. glutathione oxidoreductase, EC 1.8.1.7
   H+ + NADPH + Oxidized glutathione => NADP+ + 2 Reduced glutathione  (cytosol)
   Genes: GSR
   Evidence: PMID 10708558
   Note: NCD, TV This EC (1.6.4.2) is obsolete.  The new EC is 1.8.1.7. http://www.genome.ad.jp/dbget-bin/www_bget?ec:1.6.4.2

12. glutathione oxidoreductase, EC 1.8.1.7
   H+ + NADPH + Oxidized glutathione => NADP+ + 2 Reduced glutathione  (mitochondrion)
   Genes: GSR
   Evidence: PMID 10708558, 15149466
   Note: NCD, TV This EC (1.6.4.2) is obsolete.  The new EC is 1.8.1.7. http://www.genome.ad.jp/dbget-bin/www_bget?ec:1.6.4.2

13. 1-pyrroline-5-carboxylate dehydrogenase, mitochondrial, EC 1.5.1.12
   2 H2O + NAD+ + 1-Pyrroline-5-carboxylate => H+ + NADH + L-glutamate(1-)  (mitochondrion)
   Genes: (ALDH4A1) or (ALDH4A1)
   Evidence: PMID 8621661, 9700195

14. 4-Aminobutyraldehyde:NAD+ oxidoreductase Urea cycle and metabolism of amino groups EC:1.2.1.3
   H2O + NADP+ + 4-Aminobutanal <=> 2 H+ + NADPH + 4-Aminobutanoate  (mitochondrion)
   Genes: ALDH3A2 or ALDH2 or ALDH1B1 or ALDH9A1 or ALDH7A1
   Evidence: PMID 10467734, 11790142, 4817964, 8155713, 8645224, 8786138

15. 4-aminobutanal:NAD+ 1-oxidoreductase; 4-aminobutyraldehyde:NAD+ oxidoreductase Urea cycle and metabolism of amino groups / beta-Alanine metabolism EC:1.2.1.3 EC:1.2.1.19
   H2O + NAD+ + 4-Aminobutanal <=> 2 H+ + NADH + 4-Aminobutanoate  (mitochondrion)
   Genes: ALDH3A2 or ALDH2 or ALDH1B1 or ALDH9A1 or ALDH7A1
   Evidence: PMID 2925663, 8155713, 8269919, 8786138, 9417993

Genes: ABAT, GPT, GPT2, CPS1, GLUL, LGSN, GAD1, GAD2, GLUD2, GLUD1, GLS, GLS2, GSR, ALDH4A1, ALDH5A1, ALDH3A2, ALDH2, ALDH1B1, ALDH9A1, ALDH7A1

Subsystem: Glutamate metabolism